# Allyl cyclohexylpropionate
KEGG compound C12306
Also called: 2-Propenyl 3-cyclohexylpropanoate

Properties
Formula: C12H20O2
Exact mass: 196.1463
Mol weight: 196.286

Classification
Lipids > FA  Fatty acyls > FA07 Fatty esters > FA0701 Wax monoesters

Cross-references
CAS: 2705-87-5
PubChem: 582697
ChEBI: 31188
LIPIDMAPS: LMFA07010775
NIKKAJI: J3.039B
